Organism: Desulfovibrio salexigens DSM 2638
Source: RegPrecise 3
Regulator type: Transcription factor
Size: 4 genes in 2 operons
Method: comparative genomics reconstruction; positions are relative to the first gene's start codon

Regulated operons:
- Desal_3216-Desal_3217-Desal_3218. Sites: CTAAAACTGTTACGGTTCATA at -118 (score 4.9); TAAAATCTGTATCTGTACTGA at -93 (score 4.9). Genes: Desal_3216: Branched-chain amino acid transport protein azlC; Desal_3217: Branched-chain amino acid transport protein azlD; Desal_3218: metal dependent phosphohydrolase.
- Desal_3215. Sites: TCAGTACAGATACAGATTTTA at -64 (score 4.9); TATGAACCGTAACAGTTTTAG at -39 (score 4.9). Genes: Desal_3215: transcriptional regulator, GntR family.

Regulon: DVU0030 regulon
Biological process: Amino acid transport
Regulator family: GntR/MocR
Regulator locus tag: Desal_3215
Regulog: DVU0030 - Desulfovibrionales
